7-Oxateasterone (cpd17833) in ModelSEED biochemistry

formula C28H48O5, charge 0; SMILES CC(C)[C@H](C)[C@@H](O)[C@H](O)[C@@H](C)C1CCC2C3COC(=O)[C@H]4C[C@@H](O)CC[C@]4(C)C3CC[C@@]21C; InChIKey LLFIMDUWAVPJEJ-ZIXOBUGNSA-N

Synonyms: (22R,23R,24S)-3beta,22,23-Trihydroxy-7-oxa-5alpha-ergostane-6-one

KEGG C17733; MetaCyc CPD-12498

Formed in:
- O2 + Reduced flavoprotein + Teasterone <=> H2O + Oxidized flavoprotein + 7-Oxateasterone (rxn14166, EC 1.14.14.-)
- NADPH + O2 + H+ + Teasterone => H2O + NADP + 7-Oxateasterone (rxn21919, EC 1.14.13.-)
- 3 O2 + 3 Reduced flavoprotein + 6-Deoxoteasterone <=> 4 H2O + 3 Oxidized flavoprotein + 7-Oxateasterone (rxn40426)
- O2 + Teasterone + Reduced flavin <=> H2O + H+ + Flavin + 7-Oxateasterone (rxn41289)
Consumed in:
- 7-Oxateasterone <=> 7-Oxatyphasterol (rxn15816)